A drug

Properties
- Formula: (C6H11O7)2. Mg. xH2O

Efficacy
- Replenisher (magnesium)

Interactions
- DDI search

Class
- Gastrointestinal agent
- DG01979  Magnesium containing preparation

Name of this drug: Magnesium gluconate (USP)
KEGG drug D04835
Also called: Magnesium D-gluconate dihydratae; Almora (TN)

Classification
- Anatomical Therapeutic Chemical (ATC) classification > A ALIMENTARY TRACT AND METABOLISM > A12 MINERAL SUPPLEMENTS > A12C OTHER MINERAL SUPPLEMENTS > A12CC Magnesium > A12CC03 Magnesium gluconate
- Drug groups > Gastrointestinal agent > DG01979  Magnesium containing preparation

Comment
- ATC code: A12CC03

Cross-references
- CAS: 59625-89-7
- PubChem: 47206621
- LigandBox: D04835
- J-GLOBAL: J1.592.816F
